Reaction: 5'-D-Phenylalanyl-gemcitabine + H2O = gemcitabine + D-phenylalanine
Not balanced or not checked.
Compounds:
- 5'-D-Phenylalanyl-gemcitabine (MNXM166487; sabiorkM:27717)
- H2O (WATER; mnx:WATER), H2O, charge 0, SMILES [H]O[H]
- gemcitabine (MNXM18032; chebi:175901), C9H11F2N3O4, charge 0, SMILES NC1=NC(=O)N([C@@H]2O[C@H](CO)[C@@H](O)C2(F)F)C=C1
- D-phenylalanine (MNXM2365; chebi:57981), C9H11NO2, charge 0, SMILES [NH3+][C@H](CC1=CC=CC=C1)C(=O)[O-]

The same reaction in each source database:
- SABIO-RK: H2O + 5'-D-Phenylalanyl-gemcitabine = D-Phenylalanine + Gemcitabine

Names: carboxylesterase
EC numbers: 3.1.1.1 (carboxylesterase)
Source identifiers: SABIO-RK 12427
MetaNetX MNXR131317
